MNXR195566: methanogen homoaconitase

Reaction: (R)-(homo)2citrate (MNXM1369583) = cis-(homo)2aconitate (MNXM5672) + H2O (WATER)
Not balanced or not checked.
Compounds:
- (R)-(homo)2citrate (MNXM1369583; biggM:Rh2cit)
- cis-(homo)2aconitate (MNXM5672; chebi:72710), C8H7O6, charge -3, SMILES O=C([O-])/C=C(/CCCC(=O)[O-])C(=O)[O-]
- H2O (WATER; mnx:WATER), H2O, charge 0, SMILES [H]O[H]
EC numbers: 4.2.1.114 (methanogen homoaconitase)

The same reaction in each source database:
- BiGG RH2CD: H2O H2O + Cis-(homo)2aconitate = (R)-(homo)2citrate
